RHEA:77811: N-(1-deoxy-beta-D-fructopyranos-1-yl)-L-valine + O2 = (2S)-3-methyl-2-[(E)-{[(2R,3S,4R,5R)-2,3,4,5-tetrahydroxyoxan-2-yl]methylidene}amino]butanoate + H2O2 + H(+)

Left side:
- N-(1-deoxy-beta-D-fructopyranos-1-yl)-L-valine [N-(1-deoxy-β-D-fructopyranos-1-yl)-L-valine betaine]: CHEBI:228146; formula C11H21NO7, charge 0; SMILES CC(C)[C@H]([NH2+]C[C@@]1(O)OC[C@@H](O)[C@@H](O)[C@@H]1O)C(=O)[O-]
- O2 [dioxygen]: CHEBI:15379; formula O2, charge 0; SMILES O=O
Right side:
- (2S)-3-methyl-2-[(E)-{[(2R,3S,4R,5R)-2,3,4,5-tetrahydroxyoxan-2-yl]methylidene}amino]butanoate: CHEBI:228147; formula C11H18NO7, charge -1; SMILES CC(C)[C@H](/N=C/[C@@]1(O)OC[C@@H](O)[C@@H](O)[C@@H]1O)C(=O)[O-]
- H2O2 [hydrogen peroxide]: CHEBI:16240; formula H2O2, charge 0; SMILES OO
- H(+) [hydron]: CHEBI:15378; formula H, charge 1; SMILES [H+]
Reaction SMILES (left to right): CC(C)[C@H]([NH2+]C[C@@]1(O)OC[C@@H](O)[C@@H](O)[C@@H]1O)C(=O)[O-].O=O>>CC(C)[C@H](/N=C/[C@@]1(O)OC[C@@H](O)[C@@H](O)[C@@H]1O)C(=O)[O-].[H]OO[H].[H+]
Status: approved, chemically balanced.
Cross-references: MetaCyc RXN-22788
Comment: RHEA:77811 part of RHEA:77807 Published in: Horiuchi, T., Kurokawa, T. and Saito, N. Purification and properties of fructosyl-amino acid oxidase from Corynebacterium sp. 2-4-1. Agr Biol Chem Tokyo 53 (1989) 103–110. DOI: 10.1080/00021369.1989.10869245
Specific form of: an N-(1-deoxy-beta-D-fructopyranos-1-yl)amine + O2 = an (E)-{[(2R,3S,4R,5R)-2,3,4,5-tetrahydroxyoxan-2-yl]methylidene}amine + H2O2 + H(+) (RHEA:77791)

Literature: PMID:14568004, PMID:12506967
